Lysine biosynthesis in Escherichia coli
Subsystem of Escherichia_coli_MG1655_HMOs (BioModels MODEL2405300001), a genome-scale metabolic model of Escherichia coli. It holds 8 reactions and 14 genes.
The model assigns no subsystems; reactions are grouped by the KEGG pathway of their KEGG reaction, so a group may be only a fragment of its pathway.

- L-Aspartate + ATP <-> 4-Phospho-L-aspartate + ADP in the cytosol. Aspartate kinase (EC 2.7.2.4), encoded by NP_414543.1 or NP_418375.1 or NP_418448.1.
- L-Aspartate 4-semialdehyde + Nicotinamide adenine dinucleotide phosphate + Phosphate <-> 4-Phospho-L-aspartate + H+ + Nicotinamide adenine dinucleotide phosphate - reduced in the cytosol. Aspartate-semialdehyde dehydrogenase (EC 1.2.1.11), encoded by NP_416822.1 or NP_417891.1.
- L-Homoserine + Nicotinamide adenine dinucleotide phosphate <-> L-Aspartate 4-semialdehyde + H+ + Nicotinamide adenine dinucleotide phosphate - reduced in the cytosol. Homoserine dehydrogenase (NADPH) (EC 1.1.1.3), encoded by NP_414543.1 or NP_418375.1.
- H2O + N-Succinyl-LL-2,6-diaminoheptanedioate -> LL-2,6-Diaminoheptanedioate + Succinate in the cytosol. Succinyl-diaminopimelate desuccinylase (EC 3.5.1.18), encoded by NP_416967.1.
- LL-2,6-Diaminoheptanedioate <-> Meso-2,6-Diaminoheptanedioate in the cytosol. Diaminopimelate epimerase (EC 5.1.1.7), encoded by NP_418254.2.
- Meso-2,6-Diaminoheptanedioate + H+ -> CO2 + L-Lysine in the cytosol. Diaminopimelate decarboxylase (EC 4.1.1.20), encoded by NP_417315.1.
- 2-Oxoglutarate + N-Succinyl-LL-2,6-diaminoheptanedioate <-> L-Glutamate + N-Succinyl-2-L-amino-6-oxoheptanedioate in the cytosol. Succinyldiaminopimelate transaminase (EC 2.6.1.17), encoded by NP_415427.1 or NP_415818.1 or NP_416262.1 or NP_417148.1 or NP_417818.1.
- H2O + Succinyl-CoA + 2,3,4,5-Tetrahydrodipicolinate -> Coenzyme A + N-Succinyl-2-L-amino-6-oxoheptanedioate in the cytosol. Tetrahydrodipicolinate succinylase (EC 2.3.1.117), encoded by NP_414708.1.